Relations of Homo sapiens CDR2 in Comparative Toxicogenomics Database, through Pathway Commons
Pathway Commons computed the links between genes from records about chemicals. Many just mean that two genes share a chemical or a treatment in the cited papers.

CDR2 has its expression controlled by INS [PMID 28628672].
CDR2 is affected by 17beta-estradiol [PMID 25210133, 31614463, 32145629]; 17beta-hydroxy-5alpha-androstan-3-one [PMID 29581250]; 2,2',4,4'-Tetrabromodiphenyl ether [PMID 19095052]; 2,3,7,8-tetrachlorodibenzodioxine [PMID 21632981]; 3-isobutyl-1-methyl-7H-xanthine [PMID 28628672]; Arsenic [PMID 32525701]; Delta(9)-tetrahydrocannabinol [PMID 29691375]; Resveratrol [PMID 23557933]; all-trans-retinoic acid [PMID 33167477]; aristolochic acid A [PMID 33212167]; benzo[a]pyrene [PMID 27901495]; bisphenol A [PMID 29275510, 30903817, 31601247, 34947998]; bisphenol F [PMID 28628672]; caffeine [PMID 35688186]; cyclosporin A [PMID 20106945, 25562108, 27989131]; dexamethasone [PMID 28628672]; hydralazine [PMID 17183730]; indometacin [PMID 28628672]; leflunomide [PMID 28988120]; paracetamol [PMID 21420995, 33387578]; phenobarbital [PMID 19159669]; thapsigargin [PMID 22378314]; tunicamycin [PMID 22378314]; valproic acid [PMID 17183730, 23179753, 29154799].